Reaction: 2-methylfumaryl-CoA (MNXM1102866) + GDP (MNXM1103285) + phosphate (MNXM9) = GTP (MNXM1103553) + mesaconate (MNXM1371057) + CoA (MNXM727276)
Mass and charge balanced.

The same reaction in each source database:
- BiGG: GDP C10H12N5O11P2 + Phosphate + Mesaconyl-CoA = Coenzyme A + GTP C10H12N5O14P3 + Mesaconate;(E)-2-Methyl-2-butenedioic acid
- VMH: Coenzyme A + GTP + Mesaconate => hydrogenphosphate + GDP + Mesaconyl-CoA

Names: Mesaconate--CoA ligase (GDP-forming)

Source identifiers: BiGG MECOAS1m, VMH MECOAS1m
MetaNetX MNXR101453
